Transport in Streptomyces coelicolor A3(2)
Subsystem of OptFlux repository model iIB700, a genome-scale metabolic model of Streptomyces coelicolor A3(2). It holds 164 reactions and 40 genes.
The model file names no subsystems; reactions are grouped by the subsystem or pathway that their identifiers have in BiGG, VMH, KEGG or MetaCyc, so a group may be only a fragment of its pathway.

1. R793a
   BIOMASS [cytosol] -> BIOMASSxt [extra_organism]

2. R820
   CDA [cytosol] -> CDAxt [extra_organism]

3. R821
   CO2xt [extra_organism] <-> CO2 [cytosol]

4. R822
   FORxt [extra_organism] <-> FOR [cytosol]

5. R823
   HMPxt [extra_organism] <-> HMP [cytosol]

6. R824
   NH3xt [extra_organism] <-> NH3 [cytosol]

7. R825
   NO3xt [extra_organism] <-> NO3 [cytosol]

8. R826
   O2xt [extra_organism] <-> O2 [cytosol]

9. R827
   GLYCOLATExt [extra_organism] <-> GLYCOLATE [cytosol]

10. R828
   ACALxt [extra_organism] <-> ACAL [cytosol]

11. R829
   ACT [cytosol] -> ACTxt [extra_organism]
   Genes: SCO5083

12. R830
   AN [cytosol] <-> ANxt [extra_organism]

13. R831
   CITR [cytosol] <-> CITRxt [extra_organism]

14. R832
   FANxt [extra_organism] <-> FAN [cytosol]

15. R833
   GLxt [extra_organism] <-> GL [cytosol]
   Genes: SCO1659

16. R834
   GLYNxt [extra_organism] <-> GLYN [cytosol]

17. R835
   GNxt [extra_organism] <-> GN [cytosol]

18. R836
   HYXNxt [extra_organism] <-> HYXN [cytosol]

19. R837
   NACxt [extra_organism] <-> NAC [cytosol]

20. R838
   PAC [cytosol] <-> PACxt [extra_organism]

21. R839
   T3xt [extra_organism] <-> T3 [cytosol]

22. R840
   UREAxt [extra_organism] <-> Urea [cytosol]

23. R841
   XANxt [extra_organism] <-> XAN [cytosol]

24. R842
   ALAxt [extra_organism] + ATP [cytosol] -> ALA [cytosol] + ADP [cytosol] + PI [cytosol]

25. R843
   ARGxt [extra_organism] + ATP [cytosol] -> ARG [cytosol] + ADP [cytosol] + PI [cytosol]

26. R844
   ASNxt [extra_organism] + ATP [cytosol] -> ASN [cytosol] + ADP [cytosol] + PI [cytosol]
   Genes: SCO6734

27. R845
   ASPxt [extra_organism] + ATP [cytosol] -> ASP [cytosol] + ADP [cytosol] + PI [cytosol]

28. R846
   CELBxt [extra_organism] + ATP [cytosol] -> CELB [cytosol] + ADP [cytosol] + PI [cytosol]
   Genes: SCO2796

29. R847
   CELBxt [extra_organism] + ATP [cytosol] -> CELB [cytosol] + ADP [cytosol] + PI [cytosol]
   Genes: SCO2797

30. R848
   CYSxt [extra_organism] + ATP [cytosol] -> CYS [cytosol] + ADP [cytosol] + PI [cytosol]

31. R849
   DAPIMxt [extra_organism] + ATP [cytosol] -> DAPIM [cytosol] + ADP [cytosol] + PI [cytosol]

32. R850
   DARABINOSExt [extra_organism] + ATP [cytosol] -> DARABINOSE [cytosol] + ADP [cytosol] + PI [cytosol]

33. R851
   DARABITOLxt [extra_organism] + ATP [cytosol] -> DARABITOL [cytosol] + ADP [cytosol] + PI [cytosol]

34. R852
   DGLUTAMATExt [extra_organism] + ATP [cytosol] -> DGLUTAMATE [cytosol] + ADP [cytosol] + PI [cytosol]

35. R853
   DLYXOSExt [extra_organism] + ATP [cytosol] -> DLYXOSE [cytosol] + ADP [cytosol] + PI [cytosol]

36. R854
   GLNxt [extra_organism] + ATP [cytosol] -> GLN [cytosol] + ADP [cytosol] + PI [cytosol]

37. R858
   LACTOSExt [extra_organism] + ATP [cytosol] -> LACT [cytosol] + ADP [cytosol] + PI [cytosol]

38. R859
   LARABINOSExt [extra_organism] + ATP [cytosol] -> LARABINOSE [cytosol] + ADP [cytosol] + PI [cytosol]

39. R861
   LLYXOSExt [extra_organism] + ATP [cytosol] -> LLYXOSE [cytosol] + ADP [cytosol] + PI [cytosol]

40. R863
   METxt [extra_organism] + ATP [cytosol] -> MET [cytosol] + ADP [cytosol] + PI [cytosol]

41. R864
   MLTxt [extra_organism] + ATP [cytosol] -> MLT [cytosol] + ADP [cytosol] + PI [cytosol]
   Genes: SCO2231 and SCO2230 and SCO2229 and SCO4240

42. R865
   ORNxt [extra_organism] + ATP [cytosol] -> ORN [cytosol] + ADP [cytosol] + PI [cytosol]

43. R868
   RIBxt [extra_organism] + ATP [cytosol] -> RIB [cytosol] + ADP [cytosol] + PI [cytosol]

44. R869
   SLFxt [extra_organism] + ATP [cytosol] -> SLF [cytosol] + ADP [cytosol] + PI [cytosol]

45. R872
   XYLxt [extra_organism] + ATP [cytosol] -> XYL [cytosol] + ADP [cytosol] + PI [cytosol]

46. R873
   XYLITOLxt [extra_organism] + ATP [cytosol] -> Xylitol [cytosol] + ADP [cytosol] + PI [cytosol]

47. R874
   ACxt [extra_organism] + H [cytosol] <-> AC [cytosol]

48. R875
   ADxt [extra_organism] + H [cytosol] <-> AD [cytosol]

49. R876
   ADNxt [extra_organism] + H [cytosol] <-> ADN [cytosol]

50. R877
   AKGxt [extra_organism] + H [cytosol] <-> AKG [cytosol]

51. R878
   ASPxt [extra_organism] + H [cytosol] -> ASP [cytosol]

52. R879
   ASPxt [extra_organism] + 2 H [cytosol] -> ASP [cytosol]

53. R880
   ASPxt [extra_organism] + 3 H [cytosol] -> ASP [cytosol]

54. R881
   CITxt [extra_organism] + 3 H [cytosol] <-> CIT [cytosol]

55. R882
   CYTDxt [extra_organism] + H [cytosol] <-> CYTD [cytosol]

56. R883
   CYTSxt [extra_organism] + H [cytosol] <-> CYTS [cytosol]
   Genes: SCO0572

57. R884
   DAxt [extra_organism] + H [cytosol] <-> DA [cytosol]

58. R885
   DALAxt [extra_organism] + H [cytosol] <-> DALA [cytosol]

59. R886
   DARABINOSExt [extra_organism] + H [cytosol] -> DARABINOSE [cytosol]

60. R887
   DCxt [extra_organism] + H [cytosol] <-> DC [cytosol]

61. R888
   DGxt [extra_organism] + H [cytosol] <-> DG [cytosol]

62. R889
   DINxt [extra_organism] + H [cytosol] <-> DIN [cytosol]

63. R890
   DSERxt [extra_organism] + H [cytosol] <-> DSER [cytosol]

64. R891
   DTxt [extra_organism] + H [cytosol] <-> DT [cytosol]

65. R892
   DUxt [extra_organism] + H [cytosol] <-> DU [cytosol]

66. R893
   ETHxt [extra_organism] + H [cytosol] <-> ETH [cytosol]

67. R894
   FUMxt [extra_organism] + 2 H [cytosol] -> FUM [cytosol]

68. R969
   FUMxt [extra_organism] + SUCC [cytosol] <-> FUM [cytosol] + SUCCxt [extra_organism]

69. R928
   SUCCxt [extra_organism] + 2 H [cytosol] -> SUCC [cytosol]

70. R930
   SUCC [cytosol] -> SUCCxt [extra_organism] + H [cytosol]

71. R929
   SUCCxt [extra_organism] + 3 H [cytosol] -> SUCC [cytosol]

72. R968
   CITxt [extra_organism] + SUCC [cytosol] -> CIT [cytosol] + SUCCxt [extra_organism]

73. R971
   TARTRATExt [extra_organism] + SUCC [cytosol] -> SUCCxt [extra_organism] + Tartrate [cytosol]

74. R895
   FUMxt [extra_organism] + 3 H [cytosol] -> FUM [cytosol]

75. R896
   GABAxt [extra_organism] + H [cytosol] <-> GABA [cytosol]

76. R897
   GLACxt [extra_organism] + H [cytosol] -> GLAC [cytosol]

77. R898
   GLCxt [extra_organism] + H [cytosol] -> GLC [cytosol]

78. R900
   GLUCxt [extra_organism] + H [cytosol] <-> GLUC [cytosol]
   Genes: SCO1680

79. R901
   GLYxt [extra_organism] + H [cytosol] <-> GLY [cytosol]

80. R902
   GSNxt [extra_organism] + H [cytosol] <-> GSN [cytosol]

81. R907
   INSxt [extra_organism] + H [cytosol] <-> INS [cytosol]

82. R908
   KDGxt [extra_organism] + H [cytosol] <-> KDG [cytosol]

83. R909
   LACxt [extra_organism] + H [cytosol] <-> LAC [cytosol]

84. R910
   LARABINOSExt [extra_organism] + H [cytosol] -> LARABINOSE [cytosol]

85. R913
   LLACxt [extra_organism] + H [cytosol] <-> LLAC [cytosol]
   Genes: SCO3029

86. R916
   MALxt [extra_organism] + 2 H [cytosol] -> MAL [cytosol]

87. R917
   MALxt [extra_organism] + 3 H [cytosol] -> MAL [cytosol]

88. R918
   MELIxt [extra_organism] + H [cytosol] <-> MELI [cytosol]

89. R919
   PHExt [extra_organism] + H [cytosol] <-> PHE [cytosol]

90. R923
   PROPANOATExt [extra_organism] + H [cytosol] <-> PROPANOATE [cytosol]

91. R924
   PYRxt [extra_organism] + H [cytosol] <-> PYR [cytosol]

92. R925
   RMNxt [extra_organism] + H [cytosol] <-> RMN [cytosol]

93. R933
   TRPxt [extra_organism] + H [cytosol] <-> TRP [cytosol]

94. R934
   TYRxt [extra_organism] + H [cytosol] <-> TYR [cytosol]

95. R935
   URAxt [extra_organism] + H [cytosol] <-> URA [cytosol]

96. R936
   URIxt [extra_organism] + H [cytosol] <-> URI [cytosol]

97. R939
   XYLxt [extra_organism] + H [cytosol] -> XYL [cytosol]

98. R940
   FRUxt [extra_organism] + PEP [cytosol] -> PYR [cytosol] + F6P [cytosol]
   Genes: SCO3196 and SCO1391 and SCO5841 and SCO0434 and SCO2906 and SCO2907 and SCO1390 and SCO0136

99. R941
   FRUxt [extra_organism] + PEP [cytosol] -> PYR [cytosol] + F1P [cytosol]
   Genes: SCO3196 and SCO1391 and SCO5841 and SCO0434 and SCO2906 and SCO2907 and SCO1390 and SCO0136

100. R942
   MANxt [extra_organism] + PEP [cytosol] -> PYR [cytosol] + MAN6P [cytosol]
   Genes: SCO1391 and SCO5841 and SCO0434 and SCO2906 and SCO2907 and SCO1390 and SCO0136

101. R943
   GLAMxt [extra_organism] + PEP [cytosol] -> PYR [cytosol] + GA6P [cytosol]
   Genes: SCO1391 and SCO5841 and SCO0434 and SCO2906 and SCO2907 and SCO1390 and SCO0136

102. R944
   TRExt [extra_organism] + PEP [cytosol] -> TRE6P [cytosol] + PYR [cytosol]
   Genes: SCO1391 and SCO5841 and SCO0434 and SCO2906 and SCO2907 and SCO1390 and SCO0136

103. R945
   SOTxt [extra_organism] + PEP [cytosol] -> SOT [cytosol] + PYR [cytosol]
   Genes: SCO1391 and SCO5841 and SCO0434 and SCO2906 and SCO2907 and SCO1390 and SCO0136

104. R946
   MNTxt [extra_organism] + PEP [cytosol] -> MNT1P [cytosol] + PYR [cytosol]
   Genes: SCO1391 and SCO5841 and SCO0434 and SCO2906 and SCO2907 and SCO1390 and SCO0136

105. R947
   SALICINxt [extra_organism] + PEP [cytosol] -> SAL6P [cytosol] + PYR [cytosol]
   Genes: SCO1391 and SCO5841 and SCO0434 and SCO2906 and SCO2907 and SCO1390 and SCO0136

106. R970
   GL3Pxt [extra_organism] + PI [cytosol] -> GL3P [cytosol] + PIxt [extra_organism]

107. R866
   PIxt [extra_organism] + ATP [cytosol] -> 2 PI [cytosol] + ADP [cytosol]
   Genes: SCO4142 and SCO4141 and SCO4140 and SCO4139

108. R920
   PIxt [extra_organism] + H [cytosol] <-> PI [cytosol]
   Genes: SCO4138

109. R230
   APS [cytosol] + RTHIO [cytosol] -> OTHIOxt [extra_organism] + H2SO3 [cytosol] + AMP [cytosol]
   Genes: SCO6100

110. R575
   OTHIOxt [extra_organism] + NADPH [cytosol] -> RTHIO [cytosol] + NAD [cytosol]
   Genes: SCO3890

111. R564
   CDP [cytosol] + RTHIO [cytosol] -> dCDP [cytosol] + OTHIOxt [extra_organism]
   Genes: SCO5226 and SCO5225

112. R576
   OTHIOxt [extra_organism] + NADPH [cytosol] -> RTHIO [cytosol] + NAD [cytosol]
   Genes: SCO6834

113. R565
   CDP [cytosol] + RTHIO [cytosol] -> dCDP [cytosol] + OTHIOxt [extra_organism]
   Genes: SCO5805

114. R602
   UDP [cytosol] + RTHIO [cytosol] -> OTHIOxt [extra_organism] + dUDP [cytosol]
   Genes: SCO5226 and SCO5225

115. R603
   UDP [cytosol] + RTHIO [cytosol] -> OTHIOxt [extra_organism] + dUDP [cytosol]
   Genes: SCO5805

116. R641
   ADP [cytosol] + RTHIO [cytosol] -> dADP [cytosol] + OTHIOxt [extra_organism]
   Genes: SCO5226 and SCO5225

117. R642
   ADP [cytosol] + RTHIO [cytosol] -> dADP [cytosol] + OTHIOxt [extra_organism]
   Genes: SCO5805

118. R649
   GDP [cytosol] + RTHIO [cytosol] -> dGDP [cytosol] + OTHIOxt [extra_organism]
   Genes: SCO5226 and SCO5225

119. R650
   GDP [cytosol] + RTHIO [cytosol] -> dGDP [cytosol] + OTHIOxt [extra_organism]
   Genes: SCO5805

120. R855
   GLUxt [extra_organism] + ATP [cytosol] -> GLU [cytosol] + ADP [cytosol] + PI [cytosol]
   Genes: SCO5777 and SCO5776 and SCO5775

121. R899
   GLU [cytosol] -> GLUxt [extra_organism] + H [cytosol]

122. R856
   HISxt [extra_organism] + ATP [cytosol] -> HIS [cytosol] + ADP [cytosol] + PI [cytosol]

123. R904
   HIS [cytosol] -> HISxt [extra_organism] + H [cytosol]

124. R903
   HISxt [extra_organism] + H [cytosol] -> HIS [cytosol]

125. R857
   ILExt [extra_organism] + ATP [cytosol] -> ILE [cytosol] + ADP [cytosol] + PI [cytosol]

126. R906
   ILE [cytosol] -> ILExt [extra_organism] + H [cytosol]

127. R905
   ILExt [extra_organism] + H [cytosol] -> ILE [cytosol]

128. R860
   LEUxt [extra_organism] + ATP [cytosol] -> LEU [cytosol] + ADP [cytosol] + PI [cytosol]

129. R912
   LEU [cytosol] -> LEUxt [extra_organism] + H [cytosol]

130. R911
   LEUxt [extra_organism] + H [cytosol] -> LEU [cytosol]

131. R862
   LYSxt [extra_organism] + ATP [cytosol] -> LYS [cytosol] + ADP [cytosol] + PI [cytosol]

132. R915
   LYS [cytosol] -> LYSxt [extra_organism] + H [cytosol]

133. R914
   LYSxt [extra_organism] + H [cytosol] -> LYS [cytosol]

134. R967
   CADA [cytosol] + H [cytosol] + LYSxt [extra_organism] -> CADAxt [extra_organism] + LYS [cytosol]

135. R867
   PROxt [extra_organism] + ATP [cytosol] -> PRO [cytosol] + ADP [cytosol] + PI [cytosol]

136. R922
   PRO [cytosol] -> PROxt [extra_organism] + H [cytosol]

137. R921
   PROxt [extra_organism] + H [cytosol] -> PRO [cytosol]

138. R964
   Naxt [extra_organism] + PROxt [extra_organism] -> Na [cytosol] + PRO [cytosol]

139. R949
   H [cytosol] + Na [cytosol] -> Naxt [extra_organism]
   Genes: SCO3139

140. R948
   DGLYCERATExt [extra_organism] + Naxt [extra_organism] -> DGLYCERATE [cytosol] + Na [cytosol]
   Genes: SCO2144

141. R950
   2 H [cytosol] + Na [cytosol] -> Naxt [extra_organism]
   Genes: SCO3139

142. R965
   Naxt [extra_organism] + SERxt [extra_organism] -> Na [cytosol] + SER [cytosol]

143. R951
   3 H [cytosol] + 2 Na [cytosol] -> Naxt [extra_organism]
   Genes: SCO3139

144. R966
   Naxt [extra_organism] + THRxt [extra_organism] -> Na [cytosol] + THR [cytosol]

145. R952
   H [cytosol] + Na [cytosol] -> Naxt [extra_organism]
   Genes: SCO3564

146. R953
   2 H [cytosol] + Na [cytosol] -> Naxt [extra_organism]
   Genes: SCO3564

147. R954
   3 H [cytosol] + 2 Na [cytosol] -> Naxt [extra_organism]
   Genes: SCO3564

148. R955
   H [cytosol] + Na [cytosol] -> Naxt [extra_organism]
   Genes: SCO3185

149. R956
   2 H [cytosol] + Na [cytosol] -> Naxt [extra_organism]
   Genes: SCO3185

150. R957
   3 H [cytosol] + 2 Na [cytosol] -> Naxt [extra_organism]
   Genes: SCO3185

151. R958
   H [cytosol] + Na [cytosol] -> Naxt [extra_organism]
   Genes: SCO3603

152. R959
   2 H [cytosol] + Na [cytosol] -> Naxt [extra_organism]
   Genes: SCO3603

153. R960
   3 H [cytosol] + 2 Na [cytosol] -> Naxt [extra_organism]
   Genes: SCO3603

154. R961
   H [cytosol] + Na [cytosol] -> Naxt [extra_organism]
   Genes: SCO5246

155. R962
   2 H [cytosol] + Na [cytosol] -> Naxt [extra_organism]
   Genes: SCO5246

156. R963
   3 H [cytosol] + 2 Na [cytosol] -> Naxt [extra_organism]
   Genes: SCO5246

157. R932
   THR [cytosol] -> THRxt [extra_organism] + H [cytosol]

158. R870
   THRxt [extra_organism] + ATP [cytosol] -> THR [cytosol] + ADP [cytosol] + PI [cytosol]

159. R931
   THRxt [extra_organism] + H [cytosol] -> THR [cytosol]

160. R927
   SER [cytosol] -> SERxt [extra_organism] + H [cytosol]

161. R926
   SERxt [extra_organism] + H [cytosol] -> SER [cytosol]

162. R871
   VALxt [extra_organism] + ATP [cytosol] -> VAL [cytosol] + ADP [cytosol] + PI [cytosol]

163. R938
   VAL [cytosol] -> VALxt [extra_organism] + H [cytosol]

164. R937
   VALxt [extra_organism] + H [cytosol] -> VAL [cytosol]